SD-208
Mus musculus, Comparative Toxicogenomics Database, MeSH C511004

Interactions in context:
- SD-208 inhibits the reaction [didecyldimethylammonium results in increased expression of TGFB1 mRNA] (PMID 23537712)
- SD-208 inhibits the reaction [didecyldimethylammonium results in increased expression of VIM protein] (PMID 23537712)
